Organism: Homo sapiens
Source: CollecTRI2
Regulator class: DNA-binding transcription factor
Content: signed links from curated resources and from text mining of abstracts (ExTRI2); counts in brackets are statements of an increase or a decrease

Activated targets (4):
- TH (tyrosine hydroxylase): ExTRI2; PMID 23217170
- UMODL1 (uromodulin like 1): ExTRI2; PMID 20692344
- NEUROG2 (neurogenin 2): Pavlidis2021; PMID 23217170
- KCNC4 (potassium voltage-gated channel subfamily C member 4): ExTRI2; PMID 20692344

Targets with no sign in the literature, given a positive sign by the database's default rules (1):
- PAX9 (paired box 9): ExTRI2; PMID 10804168

Regulator: UNCX (UNC homeobox)
